Plant Extracts (part 4 of 4)
Mus musculus, Comparative Toxicogenomics Database, MeSH D010936

- Plant Extracts results in decreased membrane lipid catabolic process, in Blood (PMID 19234957)
- [Plant Extracts results in decreased membrane lipid catabolic process] which results in increased abundance of Glutathione, in Liver (PMID 20355050)
- Plant Extracts results in increased membrane lipid catabolic process, in Tumor Cells, Cultured (PMID 14641813)
- Plant Extracts inhibits the reaction [Dexamethasone results in increased muscle atrophy], in Muscle Fibers, Skeletal, Cell Line (PMID 31706954)
- Plant Extracts results in increased myoblast differentiation, in Myoblasts, Cell Line (PMID 31706954)
- Plant Extracts inhibits the reaction [Carbon Tetrachloride results in increased necrotic cell death], in Liver (PMID 23994094)
- Plant Extracts inhibits the reaction [Carbon Tetrachloride affects negative regulation of catalase activity], in Liver (PMID 23279844)
- Plant Extracts affects negative regulation of chemokine production, in Serum (PMID 24216625)
- Plant Extracts affects negative regulation of cytokine production involved in inflammatory response, in Serum (PMID 24216625)
- Plant Extracts affects negative regulation of endocytosis, in Leg Bones, Bone Marrow, Dendritic Cells (PMID 23246459)
- Plant Extracts affects negative regulation of fat cell differentiation, in 3T3-L1 Cells (PMID 23684756, 23810795)
- Plant Extracts inhibits the reaction [Aflatoxin B1 results in increased negative regulation of immunoglobulin production], in Serum (PMID 20737424)
- Plant Extracts affects negative regulation of melanin biosynthetic process, in Skin, Cell Line, Tumor (PMID 24380755)
- Plant Extracts results in increased negative regulation of neuron death, in Hippocampus (PMID 31586550)
- Plant Extracts results in increased negative regulation of neuron death, in Neocortex (PMID 31586550)
- [Plant Extracts results in decreased response to UV] which results in increased negative regulation of reactive oxygen species biosynthetic process, in Dermis, Fibroblasts, Cells, Cultured (PMID 27536082)
- Plant Extracts inhibits the reaction [Aflatoxin B1 results in increased negative regulation of superoxide dismutase activity], in Liver (PMID 20737424)
- Plant Extracts inhibits the reaction [Carbon Tetrachloride affects negative regulation of superoxide dismutase activity], in Liver (PMID 23279844)
- Plant Extracts inhibits the reaction [ovalbumin-alum results in increased negative regulation of T-helper 1 cell cytokine production], in Spleen, Lymphocytes (PMID 27884791)
- Plant Extracts inhibits the reaction [Paraquat results in decreased neuromuscular process controlling balance] (PMID 27919828)
- [Plant Extracts co-treated with Terpenes co-treated with ginsenoside Rg3] inhibits the reaction [Chlorodiphenyl (54% Chlorine) affects neurotrophin TRK receptor signaling pathway], in Prefrontal Cortex (PMID 24394491)
- Plant Extracts inhibits the reaction [Carbon Tetrachloride results in increased nitric oxide biosynthetic process], in Liver (PMID 25871905)
- Plant Extracts inhibits the reaction [Dextran Sulfate results in increased nitric oxide biosynthetic process], in Plasma (PMID 26631293)
- [Plant Extracts inhibits the reaction [Lipopolysaccharides results in increased expression of NOS2 mRNA]] which results in decreased nitric oxide biosynthetic process, in Macrophages, Cell Line, Transformed, Cell Line, Tumor (PMID 23994084)
- Plant Extracts inhibits the reaction [Lipopolysaccharides results in increased nitric oxide biosynthetic process], in Macrophages, Cell Line, Transformed, Cell Line, Tumor (PMID 23994084)
- Plant Extracts inhibits the reaction [Lipopolysaccharides results in increased nitric oxide biosynthetic process], in Microglia, Cell Line (PMID 25066769)
- Plant Extracts inhibits the reaction [Lipopolysaccharides results in increased nitric oxide biosynthetic process], in RAW 264.7 Cells (PMID 28572933)
- Plant Extracts inhibits the reaction [Lipopolysaccharides results in increased nitric oxide biosynthetic process], in RAW 264.7 Cells, Macrophages (PMID 31306686)
- Plant Extracts inhibits the reaction [manganese chloride results in decreased nitric oxide biosynthetic process], in Penis (PMID 26064043)
- Plant Extracts inhibits the reaction [Carbon Tetrachloride results in increased nitric-oxide synthase biosynthetic process], in Liver (PMID 23994094)
- Plant Extracts inhibits the reaction [lipopolysaccharide, Escherichia coli O111 B4 results in increased nitric oxide transport], in RAW 264.7 Cells, Extracellular Space (PMID 31029725)
- Plant Extracts inhibits the reaction [lipopolysaccharide, Escherichia coli O111 B4 results in increased nitric oxide transport], in Bone Marrow, Macrophages, Cells, Cultured, Extracellular Space (PMID 31029725)
- Plant Extracts inhibits the reaction [[lipopolysaccharide, Escherichia coli O111 B4 results in increased nitric oxide transport] which results in increased secretion of Nitric Oxide], in RAW 264.7 Cells, Extracellular Space (PMID 31029725)
- tin protoporphyrin IX inhibits the reaction [Plant Extracts inhibits the reaction [lipopolysaccharide, Escherichia coli O111 B4 results in increased nitric oxide transport]], in Bone Marrow, Macrophages, Cells, Cultured, Extracellular Space (PMID 31029725)
- tin protoporphyrin IX inhibits the reaction [Plant Extracts inhibits the reaction [[lipopolysaccharide, Escherichia coli O111 B4 results in increased nitric oxide transport] which results in increased secretion of Nitric Oxide]], in Bone Marrow, Macrophages, Cells, Cultured, Extracellular Space (PMID 31029725)
- Plant Extracts inhibits the reaction [Carbon Tetrachloride affects nucleus organization], in Liver (PMID 23994094)
- Plant Extracts results in decreased osteoclast differentiation (PMID 24116280)
- [Plant Extracts binds to and results in increased activity of TLR4 protein] which affects p38MAPK cascade, in Leg Bones, Bone Marrow, Dendritic Cells (PMID 23246459)
- Plant Extracts inhibits the reaction [[sodium arsenite results in increased abundance of Arsenic Trioxide] which results in increased phosphoenolpyruvate carboxykinase activity], in Liver (PMID 32226249)
- Plant Extracts results in increased positive regulation of apoptotic DNA fragmentation, in Cell Line, Tumor (PMID 24991116)
- Plant Extracts inhibits the reaction [Benzo(a)pyrene results in increased positive regulation of apoptotic process], in Lung (PMID 28032951)
- Plant Extracts inhibits the reaction [Excitatory Amino Acid Agonists results in increased positive regulation of apoptotic process], in Hippocampus, Neurons, Cell Line (PMID 28315776)
- Plant Extracts affects positive regulation of cAMP-dependent protein kinase activity, in 3T3-L1 Cells (PMID 23810795)
- Plant Extracts results in increased positive regulation of cell death, in Skin, Cell Line, Tumor (PMID 25452174)
- Plant Extracts results in increased positive regulation of cell death, in Tumor Cells, Cultured (PMID 25452174)
- Plant Extracts results in increased positive regulation of cell death, in Myoblasts, Cell Line (PMID 25449124)
- Plant Extracts inhibits the reaction [Dinitrochlorobenzene affects positive regulation of chemokine production], in Ear (PMID 23454147)
- Plant Extracts inhibits the reaction [Dinitrochlorobenzene affects positive regulation of cytokine production involved in inflammatory response], in Ear (PMID 23454147)
- Plant Extracts affects positive regulation of ERK1 and ERK2 cascade, in Macrophages, Cell Line (PMID 23352929)
- Plant Extracts results in increased positive regulation of ERK1 and ERK2 cascade, in Myoblasts, Cell Line (PMID 25449124)
- Plant Extracts results in increased positive regulation of gastro-intestinal system smooth muscle contraction, in Gastrointestinal Tract (PMID 25967872)
- Plant Extracts inhibits the reaction [Benzo(a)pyrene results in decreased positive regulation of glutathione peroxidase activity], in Lung (PMID 28032951)
- Plant Extracts inhibits the reaction [sodium arsenite results in decreased positive regulation of glutathione peroxidase activity], in Liver (PMID 24478546)
- Plant Extracts inhibits the reaction [Lipopolysaccharides affects positive regulation of I-kappaB kinase/NF-kappaB signaling], in Macrophages, Cell Line (PMID 23352929)
- Plant Extracts inhibits the reaction [sodium arsenite results in increased positive regulation of I-kappaB phosphorylation], in Liver (PMID 27723467)
- 6-methyl-1,3,8-trichlorodibenzofuran inhibits the reaction [Plant Extracts affects positive regulation of immunoglobulin production], in Serum (PMID 22491429)
- Plant Extracts affects positive regulation of immunoglobulin production, in Serum (PMID 22491429)
- Plant Extracts inhibits the reaction [Ovalbumin results in increased positive regulation of immunoglobulin production], in Serum (PMID 28344896)
- Tetrachlorodibenzodioxin inhibits the reaction [Plant Extracts affects positive regulation of immunoglobulin production], in Serum (PMID 22491429)
- Plant Extracts inhibits the reaction [Lipopolysaccharides affects positive regulation of inflammatory response], in Macrophages, Cell Line (PMID 23352929)
- Plant Extracts inhibits the reaction [phenylhydrazine results in increased positive regulation of inflammatory response], in Liver (PMID 30626086)
- Plant Extracts affects positive regulation of interleukin-10 production, in Spleen, Cells, Cultured (PMID 22491429)
- Tetrachlorodibenzodioxin inhibits the reaction [Plant Extracts affects positive regulation of interleukin-10 production], in Spleen, Cells, Cultured (PMID 22491429)
- Plant Extracts affects positive regulation of interleukin-12 production, in Leg Bones, Bone Marrow, Dendritic Cells (PMID 23246459)
- Plant Extracts affects positive regulation of interleukin-12 production, in Bone Marrow, Dendritic Cells (PMID 23108216)
- TLR4 protein affects the reaction [Plant Extracts affects positive regulation of interleukin-12 production], in Leg Bones, Bone Marrow, Dendritic Cells (PMID 23246459)
- beta-Naphthoflavone promotes the reaction [Plant Extracts affects positive regulation of interleukin-13 production], in Spleen, Cells, Cultured (PMID 22491429)
- Plant Extracts affects positive regulation of interleukin-13 production, in Spleen, Cells, Cultured (PMID 22491429)
- Plant Extracts inhibits the reaction [Dinitrochlorobenzene affects positive regulation of interleukin-13 production], in Ear (PMID 23454147)
- Tetrachlorodibenzodioxin inhibits the reaction [Plant Extracts affects positive regulation of interleukin-13 production], in Spleen, Cells, Cultured (PMID 22491429)
- beta-Naphthoflavone promotes the reaction [Plant Extracts affects positive regulation of interleukin-17 production], in Spleen, Cells, Cultured (PMID 22491429)
- Plant Extracts affects positive regulation of interleukin-17 production, in Spleen, Cells, Cultured (PMID 22491429)
- Tetrachlorodibenzodioxin inhibits the reaction [Plant Extracts affects positive regulation of interleukin-17 production], in Spleen, Cells, Cultured (PMID 22491429)
- Plant Extracts affects positive regulation of interleukin-1 beta production, in Leg Bones, Bone Marrow, Dendritic Cells (PMID 23246459)
- Plant Extracts affects positive regulation of interleukin-1 beta production, in Bone Marrow, Dendritic Cells (PMID 23108216)
- Plant Extracts inhibits the reaction [Lipopolysaccharides affects positive regulation of interleukin-1 beta production], in Macrophages, Cell Line (PMID 23352929)
- Plant Extracts affects positive regulation of interleukin-22 production, in Spleen, Cells, Cultured (PMID 22491429)
- Plant Extracts inhibits the reaction [Dinitrochlorobenzene affects positive regulation of interleukin-4 production], in Ear (PMID 23454147)
- beta-Naphthoflavone promotes the reaction [Plant Extracts affects positive regulation of interleukin-5 production], in Spleen, Cells, Cultured (PMID 22491429)
- Plant Extracts affects positive regulation of interleukin-5 production, in Spleen, Cells, Cultured (PMID 22491429)
- Plant Extracts inhibits the reaction [Dinitrochlorobenzene affects positive regulation of interleukin-5 production], in Ear (PMID 23454147)
- Tetrachlorodibenzodioxin inhibits the reaction [Plant Extracts affects positive regulation of interleukin-5 production], in Spleen, Cells, Cultured (PMID 22491429)
- Plant Extracts inhibits the reaction [sodium arsenite results in increased positive regulation of intrinsic apoptotic signaling pathway by p53 class mediator], in Hepatocytes (PMID 27723467)
- Plant Extracts results in increased positive regulation of JNK cascade, in Myoblasts, Cell Line (PMID 25449124)
- Plant Extracts affects positive regulation of MAP kinase activity, in Bone Marrow, Dendritic Cells (PMID 23108216)
- Plant Extracts affects positive regulation of MHC class I biosynthetic process, in Bone Marrow, Dendritic Cells (PMID 23108216)
- Plant Extracts affects positive regulation of MHC class II biosynthetic process, in Leg Bones, Bone Marrow, Dendritic Cells (PMID 23246459)
- Plant Extracts affects positive regulation of MHC class II biosynthetic process, in Bone Marrow, Dendritic Cells (PMID 23108216)
- Plant Extracts inhibits the reaction [lipopolysaccharide, Escherichia coli O111 B4 results in increased positive regulation of microglial cell activation], in Hippocampus (PMID 28984087)
- Plant Extracts inhibits the reaction [lipopolysaccharide, Escherichia coli O111 B4 results in increased positive regulation of microglial cell activation], in Substantia Nigra (PMID 28984087)
- Plant Extracts inhibits the reaction [sodium arsenite results in decreased positive regulation of mitochondrial membrane potential], in Liver (PMID 27723467)
- Plant Extracts inhibits the reaction [sodium arsenite results in decreased positive regulation of multicellular organism growth] (PMID 24478546)
- Plant Extracts affects positive regulation of myeloid dendritic cell activation, in Leg Bones, Bone Marrow, Dendritic Cells (PMID 23246459)
- N-(4-methoxybenzyl)-N'-(5-nitro-1,3-thiazol-2-yl)urea inhibits the reaction [Plant Extracts inhibits the reaction [Excitatory Amino Acid Agonists results in increased positive regulation of neuron death]], in Hippocampus (PMID 31586550)
- [Plant Extracts co-treated with Excitatory Amino Acid Agonists co-treated with N-(4-methoxybenzyl)-N'-(5-nitro-1,3-thiazol-2-yl)urea] results in increased positive regulation of neuron death, in Hippocampus (PMID 31586550)
- Plant Extracts inhibits the reaction [Excitatory Amino Acid Agonists results in increased positive regulation of neuron death], in Hippocampus (PMID 31586550)
- Plant Extracts inhibits the reaction [Excitatory Amino Acid Agonists results in increased positive regulation of neuron death], in Neocortex (PMID 31586550)
- [Plant Extracts inhibits the reaction [lipopolysaccharide, Escherichia coli O111 B4 results in increased positive regulation of protein import into nucleus]] which results in increased positive regulation of NF-kappaB transcription factor activity, in Microglia, Cell Line (PMID 28984087)
- Plant Extracts inhibits the reaction [Lipopolysaccharides affects positive regulation of NF-kappaB transcription factor activity], in Macrophages, Cell Line (PMID 23352929)
- Plant Extracts affects positive regulation of NIK/NF-kappaB signaling, in Bone Marrow, Dendritic Cells (PMID 23108216)
- [Plant Extracts binds to and results in increased activity of TLR4 protein] which affects positive regulation of NIK/NF-kappaB signaling, in Leg Bones, Bone Marrow, Dendritic Cells (PMID 23246459)
- Plant Extracts inhibits the reaction [sodium arsenite results in increased positive regulation of NIK/NF-kappaB signaling], in Liver (PMID 27723467)
- Plant Extracts inhibits the reaction [[sodium arsenite results in increased positive regulation of NIK/NF-kappaB signaling] which affects the localization of RELA protein], in Liver (PMID 27723467)
- HMOX1 protein affects the reaction [Plant Extracts inhibits the reaction [Lipopolysaccharides affects positive regulation of nitric oxide biosynthetic process]], in Macrophages, Cell Line (PMID 23352929)
- Plant Extracts affects positive regulation of nitric oxide biosynthetic process, in Leg Bones, Bone Marrow, Dendritic Cells (PMID 23246459)
- Plant Extracts inhibits the reaction [lipopolysaccharide, Escherichia coli O111 B4 results in increased positive regulation of nitric oxide biosynthetic process], in Microglia, Cell Line (PMID 28984087)
- Plant Extracts inhibits the reaction [Lipopolysaccharides affects positive regulation of nitric oxide biosynthetic process], in Macrophages, Cell Line (PMID 23352929)
- Plant Extracts inhibits the reaction [Lipopolysaccharides affects positive regulation of nitric oxide biosynthetic process], in Microglia, Cell Line (PMID 23731018)
- Plant Extracts inhibits the reaction [Lipopolysaccharides results in increased positive regulation of nitric oxide biosynthetic process], in RAW 264.7 Cells (PMID 28137607)
- Plant Extracts inhibits the reaction [Nitroprusside results in increased positive regulation of nitric oxide biosynthetic process], in RAW 264.7 Cells (PMID 25829766)
- TLR4 protein affects the reaction [Plant Extracts affects positive regulation of nitric oxide biosynthetic process], in Leg Bones, Bone Marrow, Dendritic Cells (PMID 23246459)
- Plant Extracts inhibits the reaction [sodium arsenite results in decreased positive regulation of organ growth], in Liver (PMID 24478546)
- Plant Extracts inhibits the reaction [lipopolysaccharide, Escherichia coli O111 B4 results in increased positive regulation of p38MAPK cascade], in Microglia, Cell Line (PMID 28984087)
- [Plant Extracts results in decreased response to UV] which results in increased positive regulation of p38MAPK cascade, in Dermis, Fibroblasts, Cells, Cultured (PMID 27536082)
- Plant Extracts inhibits the reaction [lipopolysaccharide, Escherichia coli O111 B4 results in increased positive regulation of protein import into nucleus], in Microglia, Cell Line (PMID 28984087)
- Plant Extracts inhibits the reaction [sodium arsenite results in increased positive regulation of protein import into nucleus], in Liver (PMID 27723467)
- Plant Extracts inhibits the reaction [[sodium arsenite results in increased positive regulation of protein import into nucleus] which affects the localization of NFE2L2 protein], in Liver (PMID 27723467)
- Plant Extracts inhibits the reaction [Excitatory Amino Acid Agonists results in increased positive regulation of reactive oxygen species biosynthetic process], in Hippocampus, Neurons, Cell Line (PMID 28315776)
- Plant Extracts inhibits the reaction [lipopolysaccharide, Escherichia coli O111 B4 results in increased positive regulation of reactive oxygen species biosynthetic process], in Microglia, Cell Line (PMID 28984087)
- Plant Extracts inhibits the reaction [Lipopolysaccharides results in increased positive regulation of reactive oxygen species biosynthetic process], in RAW 264.7 Cells (PMID 25829766, 28137607)
- Plant Extracts inhibits the reaction [phenylhydrazine results in increased positive regulation of reactive oxygen species biosynthetic process], in Liver (PMID 30626086)
- Plant Extracts inhibits the reaction [sodium arsenite results in increased positive regulation of reactive oxygen species biosynthetic process], in Liver (PMID 27723467)
- Plant Extracts results in increased positive regulation of reactive oxygen species metabolic process, in Liver (PMID 25305479)
- Plant Extracts inhibits the reaction [Benzo(a)pyrene results in decreased positive regulation of superoxide dismutase activity], in Lung (PMID 28032951)
- Plant Extracts inhibits the reaction [Lipopolysaccharides results in decreased positive regulation of superoxide dismutase activity], in RAW 264.7 Cells (PMID 28137607)
- Plant Extracts inhibits the reaction [sodium arsenite results in decreased positive regulation of superoxide dismutase activity], in Liver (PMID 24478546, 27723467)
- Plant Extracts affects positive regulation of T cell activation, in Leg Bones, Bone Marrow, Dendritic Cells (PMID 23246459)
- Plant Extracts affects positive regulation of T cell activation, in Bone Marrow, Dendritic Cells (PMID 23108216)
- Plant Extracts inhibits the reaction [ovalbumin-alum results in increased positive regulation of T-helper 17 type immune response], in Spleen, Lymphocytes (PMID 27884791)
- Plant Extracts affects positive regulation of tumor necrosis factor production, in Leg Bones, Bone Marrow, Dendritic Cells (PMID 23246459)
- Plant Extracts affects positive regulation of tumor necrosis factor production, in Bone Marrow, Dendritic Cells (PMID 23108216)
- Plant Extracts inhibits the reaction [Dinitrochlorobenzene affects positive regulation of tumor necrosis factor production], in Ear (PMID 23454147)
- Plant Extracts inhibits the reaction [Lipopolysaccharides affects positive regulation of tumor necrosis factor production], in Macrophages, Cell Line (PMID 23352929)
- Plant Extracts inhibits the reaction [Lipopolysaccharides affects positive regulation of tumor necrosis factor production], in Microglia, Cell Line (PMID 23731018)
- Plant Extracts affects positive regulation of type II interferon production, in Bone Marrow, Dendritic Cells (PMID 23108216)
- Plant Extracts affects positive regulation of type II interferon production, in Spleen, Cells, Cultured (PMID 22491429)
- Plant Extracts inhibits the reaction [Dinitrochlorobenzene affects positive regulation of type II interferon production], in Ear (PMID 23454147)
- Plant Extracts inhibits the reaction [LEP gene mutant form results in increased positive regulation of white fat cell proliferation], in Adipose Tissue (PMID 25086370)
- Plant Extracts results in increased positive regulation of wound healing, in Dermis, Fibroblasts, Cells, Cultured (PMID 27536082)
- Plant Extracts inhibits the reaction [[Lipopolysaccharides results in increased prostaglandin biosynthetic process] which results in increased abundance of Dinoprostone], in RAW 264.7 Cells, Macrophages (PMID 31306686)
- Plant Extracts inhibits the reaction [Cadmium Chloride results in increased reactive oxygen species biosynthetic process], in Ovary (PMID 26663770)
- Plant Extracts inhibits the reaction [Hydrogen Peroxide results in increased reactive oxygen species biosynthetic process], in RAW 264.7 Cells, Macrophages, Intracellular Space (PMID 31306686)
- Plant Extracts inhibits the reaction [Lipopolysaccharides results in increased reactive oxygen species biosynthetic process], in RAW 264.7 Cells, Macrophages, Intracellular Space (PMID 31306686)
- Plant Extracts inhibits the reaction [[Chlorpyrifos affects reactive oxygen species metabolic process] which results in increased abundance of Hydroxyl Radical], in B-Lymphocytes (PMID 32120800)
- Plant Extracts inhibits the reaction [[Malathion affects reactive oxygen species metabolic process] which results in increased abundance of Hydroxyl Radical], in T-Lymphocytes (PMID 32120800)
- Plant Extracts results in increased regulation of cell cycle, in Cell Line, Tumor (PMID 24991116)
- Plant Extracts inhibits the reaction [Dietary Fats affects regulation of cell size], in Adipocytes (PMID 31472226)
- Plant Extracts affects regulation of mitochondrial membrane potential, in Cell Line, Tumor, Mitochondria (PMID 24991116)
- Plant Extracts inhibits the reaction [Carbon Tetrachloride results in increased regulation of mitochondrial membrane potential], in Liver (PMID 23279844)
- Plant Extracts inhibits the reaction [Cisplatin results in decreased regulation of organ growth], in Liver (PMID 17886225)
- N-(2-(4-(2-methoxyphenyl)-1-piperazinyl)ethyl)-N-(2-pyridinyl)cyclohexanecarboxamide inhibits the reaction [Plant Extracts affects regulation of transmission of nerve impulse], in Brain (PMID 34999156)
- Plant Extracts affects regulation of transmission of nerve impulse, in Brain (PMID 34999156)
- Plant Extracts results in increased removal of superoxide radicals, in Serum (PMID 25236610)
- Plant Extracts results in increased removal of superoxide radicals, in Brain (PMID 25236610)
- Plant Extracts results in increased removal of superoxide radicals, in Muscle, Skeletal (PMID 25236610)
- Plant Extracts results in increased removal of superoxide radicals, in Liver (PMID 25236610)
- Plant Extracts results in increased response to insulin, in 3T3-L1 Cells (PMID 24140466)
- [Plant Extracts co-treated with Terpenes co-treated with ginsenoside Rg3] inhibits the reaction [Chlorodiphenyl (54% Chlorine) affects response to oxidative stress], in Prefrontal Cortex (PMID 24394491)
- Plant Extracts inhibits the reaction [Carbon Tetrachloride affects response to oxidative stress], in Liver (PMID 23279844)
- Plant Extracts inhibits the reaction [Carbon Tetrachloride results in increased response to oxidative stress], in Liver (PMID 23994094)
- Plant Extracts inhibits the reaction [Cisplatin results in increased response to oxidative stress], in Liver (PMID 17886225)
- Plant Extracts inhibits the reaction [Cyclophosphamide results in increased response to oxidative stress], in Liver (PMID 23542512)
- Plant Extracts inhibits the reaction [Scopolamine results in increased response to oxidative stress], in Brain (PMID 21572646)
- Plant Extracts results in decreased response to oxidative stress, in Brain (PMID 17086105)
- [Plant Extracts results in increased activity of NFE2L2 protein] which results in decreased response to oxidative stress, in Pancreas (PMID 24036142)
- [staurosporine aglycone binds to and results in decreased activity of NTRK2 protein] inhibits the reaction [[Plant Extracts co-treated with Terpenes co-treated with ginsenoside Rg3] inhibits the reaction [Chlorodiphenyl (54% Chlorine) affects response to oxidative stress]], in Prefrontal Cortex (PMID 24394491)
- Plant Extracts inhibits the reaction [Carbon Tetrachloride affects response to toxic substance], in Liver (PMID 23279844)
- Plant Extracts inhibits the reaction [Carbon Tetrachloride results in increased response to toxic substance], in Serum (PMID 23994094)
- Plant Extracts results in decreased response to UV, in Dermis, Fibroblasts, Cells, Cultured (PMID 27536082)
- [Plant Extracts results in decreased response to UV] which results in decreased expression of EGFR protein, in Dermis, Fibroblasts, Cells, Cultured (PMID 27536082)
- [Plant Extracts results in decreased response to UV] which results in decreased expression of JUN protein, in Dermis, Fibroblasts, Cells, Cultured (PMID 27536082)
- [Plant Extracts results in decreased response to UV] which results in decreased expression of TP53 protein, in Dermis, Fibroblasts, Cells, Cultured (PMID 27536082)
- Plant Extracts inhibits the reaction [Acetaminophen results in decreased superoxide dismutase activity], in Liver (PMID 32677766)
- Plant Extracts inhibits the reaction [Carbon Tetrachloride results in decreased superoxide dismutase activity], in Liver (PMID 24973642)
- Plant Extracts inhibits the reaction [Chlorpyrifos results in decreased superoxide dismutase activity], in B-Lymphocytes (PMID 32120800)
- Plant Extracts inhibits the reaction [Ethanol results in decreased superoxide dismutase activity], in Liver (PMID 28797650)
- Plant Extracts inhibits the reaction [Malathion results in decreased superoxide dismutase activity], in T-Lymphocytes (PMID 32120800)
- Plant Extracts inhibits the reaction [quinalphos results in decreased superoxide dismutase activity], in Serum (PMID 24581381)
- Plant Extracts inhibits the reaction [Zearalenone results in decreased superoxide dismutase activity], in Liver (PMID 17385802)
- Plant Extracts inhibits the reaction [Zearalenone results in decreased superoxide dismutase activity], in Kidney (PMID 17385802)
- Plant Extracts inhibits the reaction [quinalphos results in decreased testosterone biosynthetic process], in Serum (PMID 24581381)
- Plant Extracts affects T-helper 1 type immune response, in Ear (PMID 23454147)
- Plant Extracts inhibits the reaction [Dietary Fats results in increased triglyceride biosynthetic process], in Liver (PMID 31472226)
- Plant Extracts inhibits the reaction [Dietary Fats results in increased triglyceride biosynthetic process], in Serum (PMID 31472226)
- Plant Extracts inhibits the reaction [[INS1 protein co-treated with Dexamethasone co-treated with 1-Methyl-3-isobutylxanthine] results in increased triglyceride biosynthetic process], in 3T3-L1 Cells (PMID 27163856)
- Plant Extracts inhibits the reaction [Zearalenone results in decreased triglyceride biosynthetic process], in Blood (PMID 17385802)
- Plant Extracts results in decreased triglyceride biosynthetic process, in 3T3-L1 Cells, Adipocytes (PMID 31306686)
- Plant Extracts inhibits the reaction [Dietary Fats results in decreased triglyceride homeostasis], in Plasma (PMID 30713255)
- Plant Extracts inhibits the reaction [[Dietary Fats results in decreased triglyceride homeostasis] which results in increased abundance of Triglycerides], in Plasma (PMID 30713255)
- Plant Extracts affects the reaction [[[Cholesterol, Dietary co-treated with Dietary Fats] affects triglyceride metabolic process] which results in decreased abundance of Triglycerides], in Serum (PMID 32923658)
- Plant Extracts affects type 2 immune response, in Ear (PMID 23454147)
- Plant Extracts results in increased unidimensional cell growth, in Myoblasts, Cell Line (PMID 31706954)
- Plant Extracts inhibits the reaction [sodium arsenite results in decreased zinc ion homeostasis], in Liver (PMID 24478546)
- Plant Extracts inhibits the reaction [[sodium arsenite results in decreased zinc ion homeostasis] which results in increased abundance of Zinc], in Liver (PMID 24478546)
